Regulon: CRP regulon
Species: Yersinia pestis CO92
Database: CollecTF
Regulator gene: Q7CFV3

Activated targets (21):
- raiA (YPO3279), ribosome-associated translation inhibitor RaiA: site AATGTATGATCGAGATCACTTTT at NC_003143.1:3660243-3660265, DNAse footprinting, Primer Extension assay, PSSM site search, qRT-PCR [RNA], PMID 18710863
- ptsG (YPO1608), PTS glucose transporter subunit IIBC: site AATGTTTGATTGCCGTCACGTTT at NC_003143.1:1831500-1831522, DNAse footprinting, Primer Extension assay, PSSM site search, qRT-PCR [RNA], PMID 18710863
- YPO_RS12270 (YPO2255), arabinose ABC transporter substrate-binding protein: site AACTTTTGACTGACATCACAAAA at NC_003143.1:2533574-2533596, DNAse footprinting, Primer Extension assay, PSSM site search, qRT-PCR [RNA], PMID 18710863
- sdhC (YPO1109), succinate dehydrogenase cytochrome b556 subunit: site AAATCGTGATCCTAATCACTGTT at NC_003143.1:1253133-1253155, DNAse footprinting, Primer Extension assay, PSSM site search, qRT-PCR [RNA], PMID 18710863
- cydA (YPO1117), cytochrome ubiquinol oxidase subunit I: site AAACTGTGATTTGACTCACTCTG at NC_003143.1:1263507-1263529, DNAse footprinting, Primer Extension assay, PSSM site search, qRT-PCR [RNA], PMID 18710863
- pepT (YPO1631), peptidase T: site AATATTTGATCATGATCACTTCC at NC_003143.1:1855726-1855748, DNAse footprinting, Primer Extension assay, PSSM site search, qRT-PCR [RNA], PMID 18710863
- idnO (YPO2539), gluconate 5-dehydrogenase: site AAACTGTGATGCAGATCACTATA at NC_003143.1:2851002-2851024, DNAse footprinting, Primer Extension assay, PSSM site search, qRT-PCR [RNA], PMID 18710863
- fadD (YPO2074), long-chain-fatty-acid--CoA ligase FadD: site AAATAGTGATGTATATCTCAACC at NC_003143.1:2354360-2354382, DNAse footprinting, Primer Extension assay, PSSM site search, qRT-PCR [RNA], PMID 18710863
- YPO_RS11725 (YPO2147), D-amino acid dehydrogenase: site AGATTGTGACTTGTCTCTCAATT at NC_003143.1:2415204-2415226, DNAse footprinting, Primer Extension assay, PSSM site search, qRT-PCR [RNA], PMID 18710863
- YPO_RS07115 (YPO1222), porin OmpC: site AAACAGTGAGTTATAGCACATAT at NC_003143.1:1381896-1381918, DNAse footprinting, Primer Extension assay, PSSM site search, qRT-PCR [RNA], PMID 18710863; site AAACAGTGAGTTATAGCACATAT at NC_003143.1:1381896-1381918, Beta-gal reporter assay, DNAse footprinting, Primer Extension assay, PSSM site search, qRT-PCR [RNA], PMID 21345179
- aspA (YPO0348), aspartate ammonia-lyase: site TATCTGTGATTGCTCTCACACTT at NC_003143.1:360164-360186, DNAse footprinting, Primer Extension assay, PSSM site search, qRT-PCR [RNA], PMID 18710863
- cspD (YPO1366), cold shock-like protein CspD: site AAAGTTTGATGTAGCTAACGCTA at NC_003143.1:1534817-1534839, DNAse footprinting, Primer Extension assay, PSSM site search, qRT-PCR [RNA], PMID 18710863
- aas (YPO0793), bifunctional acyl-ACP--phospholipid O-acyltransferase/long-chain-fatty-acid--ACP ligase: site GAAATGCGATGCTACTCACGGTT at NC_003143.1:871664-871686, DNAse footprinting, Primer Extension assay, PSSM site search, qRT-PCR [RNA], PMID 18710863
- YPO_RS03000 (YPO0400), hypothetical protein: site AATATGTGCTGGATATAACAGTT at NC_003143.1:417677-417699, DNAse footprinting, Primer Extension assay, PSSM site search, qRT-PCR [RNA], PMID 18710863
- YPO_RS05040 (YPO0819), carbonic anhydrase: site AAATAGTGAGCCAAGTAACAAAA at NC_003143.1:898284-898306, DNAse footprinting, Primer Extension assay, PSSM site search, qRT-PCR [RNA], PMID 18710863
- YPO_RS13190 (YPO2436), hypothetical protein: site GTTATGTGATGCAGATCAAATGT at NC_003143.1:2736822-2736844, DNAse footprinting, Primer Extension assay, PSSM site search, qRT-PCR [RNA], PMID 18710863
- YPO_RS13660 (YPO2536), 2-hydroxyacid dehydrogenase: site ATTTTGTGACGTAGGTCACTGTA at NC_003143.1:2847630-2847652, DNAse footprinting, Primer Extension assay, PSSM site search, qRT-PCR [RNA], PMID 18710863
- YPO_RS14950 (YPO2795), hypothetical protein: site ATTGTGTGAATCATGTCACATTG at NC_003143.1:3124317-3124339, DNAse footprinting, Primer Extension assay, PSSM site search, qRT-PCR [RNA], PMID 18710863
- YPO_RS16700 (YPO3151), acyl-CoA thioesterase: site AAACTGTGATTCTGATCAAGGTT at NC_003143.1:3513030-3513052, DNAse footprinting, Primer Extension assay, PSSM site search, qRT-PCR [RNA], PMID 18710863
- YPO_RS19220 (YPO3647), N-acyl homoserine lactonase family protein: site AATATGTGGGTTATATCACTTTT at NC_003143.1:4067072-4067094, DNAse footprinting, Primer Extension assay, PSSM site search, qRT-PCR [RNA], PMID 18710863
- ompF (YPO1411), porin OmpF: site ACTTTGTGACTTAGATCGAATTT at NC_003143.1:1600431-1600453, Beta-gal reporter assay, DNAse footprinting, Primer Extension assay, PSSM site search, qRT-PCR [RNA], PMID 21345179

Repressed targets (6):
- rpoH (YPO3811), RNA polymerase sigma factor RpoH: site AAAACGTGATCTAGATTGAACTT at NC_003143.1:4278078-4278100, DNA-array expression analysis, EMSA, PSSM site search, qRT-PCR [RNA], PMID 18710863
- YPO_RS07585 (YPO1321), HAAAP family serine/threonine permease: site CAATTGAGATCACGATCACGGTA at NC_003143.1:1487518-1487540, DNA-array expression analysis, EMSA, PSSM site search, qRT-PCR [RNA], PMID 18710863
- YPO_RS15860 (YPO2982), Nramp family divalent metal transporter: site AATTAGTGGGCTTGATCACATAA at NC_003143.1:3330922-3330944, DNA-array expression analysis, EMSA, PSSM site search, qRT-PCR [RNA], PMID 18710863
- ompX (YPO2506), outer membrane protein OmpX: site AGTATGTGACCTCCATCACCCAA at NC_003143.1:2817311-2817333, DNA-array expression analysis, EMSA, PSSM site search, qRT-PCR [RNA], PMID 18710863; site AGTATGTGACCTCCATCACCCAA at NC_003143.1:2817311-2817333, Beta-gal reporter assay, DNAse footprinting, Primer Extension assay, PSSM site search, qRT-PCR [RNA], PMID 21345179
- YPO_RS13065 (YPO2411), 3-deoxy-7-phosphoheptulonate synthase: site GGGAAGTGATGGCGATCACAATA at NC_003143.1:2711903-2711925, DNA-array expression analysis, EMSA, PSSM site search, qRT-PCR [RNA], PMID 18710863
- YPO_RS01910 (YPO0180), hydrolase: site CTTGTGTGATCAATAGCACACTG at NC_003143.1:199441-199463, DNA-array expression analysis, EMSA, PSSM site search, qRT-PCR [RNA], PMID 18710863
